Organism: Homo sapiens
Source: DisGeNet, disease

Members (3):
1. EPO, PLAT, SOD2

Category: Shock, Cardiogenic